A mathematical model (Xenopus laevis)


Species
- MAPKKK activator (Ras): symbol E1; initial 3e-05; InterPro IPR003577
- MAPKKK inactivator: symbol E2; initial 0.0003
- Mos: symbol KKK; initial 0.003; UniProt P12965 mos
- Mos-P: symbol P_KKK; initial 0; UniProt P12965 mos
- Mek1: symbol KK; initial 1.2; UniProt Q05116 map2k1
- Mek1-P: symbol P_KK; initial 0; UniProt Q05116 map2k1
- Mek1-PP: symbol PP_KK; initial 0; UniProt Q05116 map2k1
- Erk2: symbol K; initial 1.2; UniProt P26696 mapk1
- Erk2-P: symbol P_K; initial 0; UniProt P26696 mapk1
- Erk2-PP: symbol PP_K; initial 0; UniProt P26696 mapk1
- MAPK-Pase: symbol KPase; initial 0.12; UniProt Q90W58 dusp1-b
- MAPKK-Pase: symbol KKPase; initial 0.0003
- E1_Mos: symbol E1_KKK; initial 0; UniProt P12965 mos; InterPro IPR003577
- E2_Mos-P: symbol E2_P_KKK; initial 0; UniProt P12965 mos
- P-Mos_Mek1: symbol P_KKK_KK; initial 0; UniProt P12965 mos; UniProt Q05116 map2k1
- P-Mos_P-Mek1: symbol P_KKK_P_KK; initial 0; UniProt P12965 mos; UniProt Q05116 map2k1
- PP-Mek1_Erk2: symbol PP_KK_K; initial 0; UniProt Q05116 map2k1; UniProt P26696 mapk1
- PP-Mek1_P-Erk2: symbol PP_KK_P_K; initial 0; UniProt Q05116 map2k1; UniProt P26696 mapk1
- MAPKK-Pase_PP-Mek1: symbol KKPase_PP_KK; initial 0; UniProt Q05116 map2k1
- MAPKK-Pase_P-Mek1: symbol KKPase_P_KK; initial 0; UniProt Q05116 map2k1
- MAPK-Pase_PP-Erk2: symbol KPase_PP_K; initial 0; UniProt Q90W58 dusp1-b; UniProt P26696 mapk1
- MAPK-Pase_P-Erk2: symbol KPase_P_K; initial 0; UniProt P26696 mapk1; UniProt Q90W58 dusp1-b
- K_PP_norm
- KK_PP_norm
- KKK_P_norm
- relative maximal K_PP: symbol rel_K_PP_max

Reactions
1. binding of MAPKKK activator: Mos + MAPKKK activator (Ras) <=> E1_Mos
   rate = compartment * (a1 * E1 * KKK - d1 * E1_KKK)
   with a1 = 1000, d1 = 150
   Reactome REACT_996, GO:0031435
2. MAPKKK activation: E1_Mos => MAPKKK activator (Ras) + Mos-P
   rate = compartment * k2 * E1_KKK
   with k2 = 150
   Reactome REACT_525, EC 2.7.11.1, GO:0008349, GO:0000185
3. binding of MAPKKK inactivator: Mos-P + MAPKKK inactivator <=> E2_Mos-P
   rate = compartment * (a2 * E2 * P_KKK - d2 * E2_P_KKK)
   with a2 = 1000, d2 = 150
   GO:0031435
4. MAPKKK inactivation: E2_Mos-P => MAPKKK inactivator + Mos
   rate = compartment * k2 * E2_P_KKK
   with k2 = 150
   EC 3.1.3.16, GO:0051390, GO:0006470
5. binding P-MAPKKK and MAPKK: Mek1 + Mos-P <=> P-Mos_Mek1
   rate = compartment * (a3 * KK * P_KKK - d3 * P_KKK_KK)
   with a3 = 1000, d3 = 150
   Reactome REACT_143, GO:0031434, GO:0031435
6. phosphorylation of MAPKK: P-Mos_Mek1 => Mek1-P + Mos-P
   rate = compartment * k3 * P_KKK_KK
   with k3 = 150
   Reactome REACT_614, EC 2.7.11.25, GO:0006468, GO:0004709
7. binding MAPKK-Pase and P-MAPKK: Mek1-P + MAPKK-Pase <=> MAPKK-Pase_P-Mek1
   rate = compartment * (a4 * P_KK * KKPase - d4 * KKPase_P_KK)
   with a4 = 1000, d4 = 150
   GO:0031434
8. dephosphorylation of P-MAPKK: MAPKK-Pase_P-Mek1 => Mek1 + MAPKK-Pase
   rate = compartment * k4 * KKPase_P_KK
   with k4 = 150
   EC 3.1.3.16, GO:0006470
9. binding P-MAPKKK and P-MAPKK: Mek1-P + Mos-P <=> P-Mos_P-Mek1
   rate = compartment * (a5 * P_KK * P_KKK - d5 * P_KKK_P_KK)
   with a5 = 1000, d5 = 150
   Reactome REACT_143, GO:0031435, GO:0031434
10. phosphorylation of P-MAPKK: P-Mos_P-Mek1 => Mek1-PP + Mos-P
   rate = compartment * k5 * P_KKK_P_KK
   with k5 = 150
   Reactome REACT_614, EC 2.7.11.25, GO:0006468, GO:0004709, GO:0000186
11. binding MAPKK-Pase and PP-MAPKK: Mek1-PP + MAPKK-Pase <=> MAPKK-Pase_PP-Mek1
   rate = compartment * (a6 * PP_KK * KKPase - d6 * KKPase_PP_KK)
   with a6 = 1000, d6 = 150
   GO:0031434
12. dephosphorylation of PP-MAPKK: MAPKK-Pase_PP-Mek1 => Mek1-P + MAPKK-Pase
   rate = compartment * k6 * KKPase_PP_KK
   with k6 = 150
   EC 3.1.3.16, GO:0006470, GO:0051389
13. binding MAPK and PP-MAPKK: Erk2 + Mek1-PP <=> PP-Mek1_Erk2
   rate = compartment * (a7 * K * PP_KK - d7 * PP_KK_K)
   with a7 = 1000, d7 = 150
   Reactome REACT_1780, Reactome REACT_495, GO:0031434, GO:0051019
14. phosphorylation of MAPK: PP-Mek1_Erk2 => Erk2-P + Mek1-PP
   rate = compartment * k7 * PP_KK_K
   with k7 = 150
   Reactome REACT_136, Reactome REACT_2247, EC 2.7.12.2, GO:0006468, GO:0004708
15. binding MAPK-Pase and P-MAPK: Erk2-P + MAPK-Pase <=> MAPK-Pase_P-Erk2
   rate = compartment * (a8 * P_K * KPase - d8 * KPase_P_K)
   with a8 = 1000, d8 = 150
   GO:0051019
16. dephosphorylation of P-MAPK: MAPK-Pase_P-Erk2 => Erk2 + MAPK-Pase
   rate = compartment * k8 * KPase_P_K
   with k8 = 150
   EC 3.1.3.16, GO:0006470
17. binding PP-MAPKK and P-MAPK: Erk2-P + Mek1-PP <=> PP-Mek1_P-Erk2
   rate = compartment * (a9 * P_K * PP_KK - d9 * PP_KK_P_K)
   with a9 = 1000, d9 = 150
   Reactome REACT_1780, Reactome REACT_495, GO:0051019, GO:0031434
18. phosphorylation of P-MAPK: PP-Mek1_P-Erk2 => Mek1-PP + Erk2-PP
   rate = compartment * k9 * PP_KK_P_K
   with k9 = 150
   EC 2.7.12.2, GO:0006468, GO:0004708, GO:0000187, Reactome REACT_136, Reactome REACT_2247
19. binding MAPK-Pase and PP-MAPK: Erk2-PP + MAPK-Pase <=> MAPK-Pase_PP-Erk2
   rate = compartment * (a10 * PP_K * KPase - d10 * KPase_PP_K)
   with a10 = 1000, d10 = 150
   GO:0051019
20. dephosphorylation of PP-MAPK: MAPK-Pase_PP-Erk2 => Erk2-P + MAPK-Pase
   rate = compartment * k10 * KPase_PP_K
   with k10 = 150
   EC 3.1.3.16, GO:0006470, GO:0000188

Rules and equations
- K_PP_norm = (PP_K + KPase_PP_K) / (PP_K + P_K + K + PP_KK_K + PP_KK_P_K + KPase_PP_K + KPase_P_K)
- rel_K_PP_max = K_PP_norm / K_PP_norm_max
- KK_PP_norm = (PP_KK + PP_KK_K + PP_KK_P_K + KKPase_PP_KK) / (PP_KK + P_KK + KK + PP_KK_K + PP_KK_P_K + P_KKK_KK + P_KKK_P_KK + KKPase_PP_KK + KKPase_P_KK)
- KKK_P_norm = (P_KKK + P_KKK_KK + P_KKK_P_KK) / (KKK + P_KKK + P_KKK_KK + P_KKK_P_KK)

Parameters
K_PP_norm_max = 0.900049

This is Huang1996 - Ultrasensitivity in MAPK cascade (BioModels BIOMD0000000009).

Organism: Xenopus laevis
Publication: PMID 8816754
Annotated as: Reactome REACT_634, GO:0000165

Huang1996 - Ultrasensitivity in MAPK cascade
The temporal sequence of kinase activation, from MAPKKK (activated RAF) to the final effector MAPK (activated ERK), is described here. It is observed from the model that there is an increase in sensitivity along the levels of the cascade, where the activity of MAPK reaches its maximal before MAPKKK.
This model is described in the article:
Ultrasensitivity in the mitogen-activated protein kinase cascade.
Huang CY, Ferrell JE Jr
Proc. Natl. Acad. Sci. U.S.A. 1996:93(19):10078-83
Abstract:
The mitogen-activated protein kinase (MAPK) cascade is a highly conserved series of three protein kinases implicated in diverse biological processes. Here we demonstrate that the cascade arrangement has unexpected consequences for the dynamics of MAPK signaling. We solved the rate equations for the cascade numerically and found that MAPK is predicted to behave like a highly cooperative enzyme, even though it was not assumed that any of the enzymes in the cascade were regulated cooperatively. Measurements of MAPK activation in Xenopus oocyte extracts confirmed this prediction. The stimulus/response curve of the MAPK was found to be as steep as that of a cooperative enzyme with a Hill coefficient of 4-5, well in excess of that of the classical allosteric protein hemoglobin. The shape of the MAPK stimulus/ response curve may make the cascade particularly appropriate for mediating processes like mitogenesis, cell fate induction, and oocyte maturation, where a cell switches from one discrete state to another.
The species K_PP_norm, KKK_P_norm and KK_PP_norm are the relative concentrations of the active MAPK, MAPKK and MAPKKK, that is the double, or single resp. phophorylated forms divided by the total concentrations of each kinase. For MAPK additionally the also active MAPK divided by the maximal concentration of active MAPK is given by rel_K_PP_max. The parameter K_PP_norm_max, the maximal ratio of active MapK, has to be calculated for each change of parameters.